Transport, Outer Membrane Porin in Escherichia coli C (part 2 of 2)
Subsystem of iEC1344_C, a genome-scale metabolic model of Escherichia coli C. It holds 278 reactions and 7 genes.
The model file names no subsystems; reactions are grouped by the subsystem or pathway that their identifiers have in BiGG, VMH, KEGG or MetaCyc, so a group may be only a fragment of its pathway.

138. H2s transport via diffusion (extracellular to periplasm)
   Hydrogen sulfide [extracellular space] <=> Hydrogen sulfide [periplasm]
   Genes: PhoE [locus_3116] or OmpF [locus_274] or OmpN [locus_4249] or OmpC [locus_1413]

139. Hexanoate transport via diffusion (extracellular to periplasm)
   Hexanoate (n-C6:0) [extracellular space] <=> Hexanoate (n-C6:0) [periplasm]
   Genes: OmpC [locus_1413] or PhoE [locus_3116] or OmpF [locus_274] or OmpN [locus_4249]

140. Hydrogen transport via diffusion (extracellular to periplasm)
   Hydrogen [extracellular space] <=> Hydrogen [periplasm]
   Genes: PhoE [locus_3116] or OmpF [locus_274] or OmpN [locus_4249] or OmpC [locus_1413]

141. Glycolate transport via diffusion (extracellular to periplasm)
   Glycolate [extracellular space] <=> Glycolate [periplasm]
   Genes: PhoE [locus_3116] or OmpF [locus_274] or OmpN [locus_4249] or OmpC [locus_1413]

142. Hypoxanthine transport via diffusion (extracellular to periplasm)
   Hypoxanthine [extracellular space] <=> Hypoxanthine [periplasm]
   Genes: PhoE [locus_3116] or OmpF [locus_274] or OmpN [locus_4249] or OmpC [locus_1413]

143. Proton transport via diffusion (extracellular to periplasm)
   H+ [extracellular space] <=> H+ [periplasm]
   Genes: OmpF [locus_274] or OmpN [locus_4249] or OmpC [locus_1413] or PhoE [locus_3116]

144. 3-hydroxycinnamic acid transport via diffusion (extracellular to periplasm)
   3-hydroxycinnamic acid [extracellular space] <=> 3-hydroxycinnamic acid [periplasm]
   Genes: PhoE [locus_3116] or OmpF [locus_274] or OmpN [locus_4249] or OmpC [locus_1413]

145. L-idonate transport via diffusion (extracellular to periplasm)
   L-Idonate [extracellular space] <=> L-Idonate [periplasm]
   Genes: PhoE [locus_3116] or OmpF [locus_274] or OmpN [locus_4249] or OmpC [locus_1413]

146. Mercury (Hg+2) transport via diffusion (extracellular to periplasm)
   Mercury charged 2 [extracellular space] <=> Mercury charged 2 [periplasm]
   Genes: PhoE [locus_3116] or OmpF [locus_274] or OmpN [locus_4249] or OmpC [locus_1413]

147. L-isoleucine transport via diffusion (extracellular to periplasm)
   L-Isoleucine [extracellular space] <=> L-Isoleucine [periplasm]
   Genes: PhoE [locus_3116] or OmpF [locus_274] or OmpN [locus_4249] or OmpC [locus_1413]

148. Glycerol transport via diffusion (extracellular to periplasm)
   Glycerol [extracellular space] <=> Glycerol [periplasm]
   Genes: PhoE [locus_3116] or OmpF [locus_274] or OmpN [locus_4249] or OmpC [locus_1413]

149. IMP transport via diffusion (extracellular to periplasm)
   IMP [extracellular space] <=> IMP [periplasm]
   Genes: PhoE [locus_3116] or OmpF [locus_274] or OmpN [locus_4249] or OmpC [locus_1413]

150. L-histidine transport via diffusion (extracellular to periplasm)
   L-Histidine [extracellular space] <=> L-Histidine [periplasm]
   Genes: PhoE [locus_3116] or OmpF [locus_274] or OmpN [locus_4249] or OmpC [locus_1413]

151. Indole transport via diffusion (extracellular to periplasm)
   Indole [extracellular space] <=> Indole [periplasm]
   Genes: PhoE [locus_3116] or OmpF [locus_274] or OmpN [locus_4249] or OmpC [locus_1413]

152. Inositol transport via diffusion (extracellular to periplasm)
   Myo-Inositol [extracellular space] <=> Myo-Inositol [periplasm]
   Genes: PhoE [locus_3116] or OmpF [locus_274] or OmpN [locus_4249] or OmpC [locus_1413]

153. L-homoserine transport via diffusion (extracellular to periplasm)
   L-Homoserine [extracellular space] <=> L-Homoserine [periplasm]
   Genes: PhoE [locus_3116] or OmpF [locus_274] or OmpN [locus_4249] or OmpC [locus_1413]

154. 3-(3-hydroxyphenyl)propionate transport via diffusion (extracellular to periplasm)
   3-(3-hydroxy-phenyl)propionate [extracellular space] <=> 3-(3-hydroxy-phenyl)propionate [periplasm]
   Genes: OmpF [locus_274] or OmpN [locus_4249] or OmpC [locus_1413] or PhoE [locus_3116]

155. Isethionate transport via diffusion (extracellular to periplasm)
   Isethionic acid [extracellular space] <=> Isethionic acid [periplasm]
   Genes: PhoE [locus_3116] or OmpF [locus_274] or OmpN [locus_4249] or OmpC [locus_1413]

156. Potassium transport via diffusion (extracellular to periplasm)
   Potassium [extracellular space] <=> Potassium [periplasm]
   Genes: PhoE [locus_3116] or OmpF [locus_274] or OmpN [locus_4249] or OmpC [locus_1413]

157. L-lactate transport via diffusion (extracellular to periplasm)
   L-Lactate [extracellular space] <=> L-Lactate [periplasm]
   Genes: OmpF [locus_274] or OmpN [locus_4249] or OmpC [locus_1413] or PhoE [locus_3116]

158. L-lactate transport via diffusion (extracellular to periplasm)
   L-Lactate [extracellular space] <=> L-Lactate [periplasm]
   Genes: PhoE [locus_3116] or OmpF [locus_274] or OmpN [locus_4249] or OmpC [locus_1413]

159. L-alanyl-D-glutamate transport via diffusion (extracellular to periplasm)
   L-alanine-D-glutamate [extracellular space] <=> L-alanine-D-glutamate [periplasm]
   Genes: OmpC [locus_1413] or OmpN [locus_4249] or PhoE [locus_3116] or OmpF [locus_274]

160. L-alanyl-L-glutamate transport via diffusion (extracellular to periplasm)
   L-alanine-L-glutamate [extracellular space] <=> L-alanine-L-glutamate [periplasm]
   Genes: OmpC [locus_1413] or OmpN [locus_4249] or PhoE [locus_3116] or OmpF [locus_274]

161. Glycine transport via diffusion (extracellular to periplasm)
   Glycine [extracellular space] <=> Glycine [periplasm]
   Genes: PhoE [locus_3116] or OmpF [locus_274] or OmpN [locus_4249] or OmpC [locus_1413]

162. Lactose transport via diffusion (extracellular to periplasm)
   Lactose [extracellular space] <=> Lactose [periplasm]
   Genes: PhoE [locus_3116] or OmpF [locus_274] or OmpN [locus_4249] or OmpC [locus_1413]

163. L-leucine transport via diffusion (extracellular to periplasm)
   L-Leucine [extracellular space] <=> L-Leucine [periplasm]
   Genes: PhoE [locus_3116] or OmpF [locus_274] or OmpN [locus_4249] or OmpC [locus_1413]

164. Lipoate transport via diffusion (extracellular to periplasm)
   Lipoate [extracellular space] <=> Lipoate [periplasm]
   Genes: OmpN [locus_4249] or OmpC [locus_1413] or OmpF [locus_274] or PhoE [locus_3116]

165. L-lysine transport via diffusion (extracellular to periplasm)
   L-Lysine [extracellular space] <=> L-Lysine [periplasm]
   Genes: PhoE [locus_3116] or OmpF [locus_274] or OmpN [locus_4249] or OmpC [locus_1413]

166. L-Lyxose transport via diffusion (extracellular to periplasm)
   L-Lyxose [extracellular space] <=> L-Lyxose [periplasm]
   Genes: PhoE [locus_3116] or OmpF [locus_274] or OmpN [locus_4249] or OmpC [locus_1413]

167. GMP transport via diffusion (extracellular to periplasm)
   GMP [extracellular space] <=> GMP [periplasm]
   Genes: OmpN [locus_4249] or OmpC [locus_1413] or PhoE [locus_3116] or OmpF [locus_274]

168. D-Malate transport via diffusion (extracellular to periplasm)
   D-Malate [extracellular space] <=> D-Malate [periplasm]
   Genes: OmpC [locus_1413] or OmpN [locus_4249] or PhoE [locus_3116] or OmpF [locus_274]

169. 2-O-alpha-mannosyl-D-glycerate transport via diffusion (extracellular to periplasm)
   2(alpha-D-Mannosyl)-D-glycerate [extracellular space] <=> 2(alpha-D-Mannosyl)-D-glycerate [periplasm]
   Genes: PhoE [locus_3116] or OmpF [locus_274] or OmpN [locus_4249] or OmpC [locus_1413]

170. D-mannose transport via diffusion (extracellular to periplasm)
   D-Mannose [extracellular space] <=> D-Mannose [periplasm]
   Genes: PhoE [locus_3116] or OmpF [locus_274] or OmpN [locus_4249] or OmpC [locus_1413]

171. Malate transport via diffusion (extracellular to periplasm)
   L-Malate [extracellular space] <=> L-Malate [periplasm]
   Genes: PhoE [locus_3116] or OmpF [locus_274] or OmpN [locus_4249] or OmpC [locus_1413]

172. Mannose 6-phosphate transport via diffusion (extracellular to periplasm)
   D-Mannose 6-phosphate [extracellular space] <=> D-Mannose 6-phosphate [periplasm]
   Genes: PhoE [locus_3116] or OmpF [locus_274] or OmpN [locus_4249] or OmpC [locus_1413]

173. Minocycline transport via diffusion (extracellular to periplasm)
   Minocycline [extracellular space] <=> Minocycline [periplasm]
   Genes: OmpN [locus_4249] or OmpC [locus_1413] or OmpF [locus_274] or PhoE [locus_3116]

174. Melibiose transport via diffusion (extracellular to periplasm)
   Melibiose [extracellular space] <=> Melibiose [periplasm]
   Genes: PhoE [locus_3116] or OmpF [locus_274] or OmpN [locus_4249] or OmpC [locus_1413]

175. Methanol transport via diffusion (extracellular to periplasm)
   Methanol [extracellular space] <=> Methanol [periplasm]
   Genes: OmpN [locus_4249] or OmpF [locus_274] or OmpC [locus_1413] or PhoE [locus_3116]

176. D-methionine transport via diffusion (extracellular to periplasm)
   D-Methionine [extracellular space] <=> D-Methionine [periplasm]
   Genes: PhoE [locus_3116] or OmpF [locus_274] or OmpN [locus_4249] or OmpC [locus_1413]

177. L-methionine S-oxide diffusion (extracellular)
   L-Methionine Sulfoxide [extracellular space] <=> L-Methionine Sulfoxide [periplasm]
   Genes: PhoE [locus_3116] or OmpF [locus_274] or OmpN [locus_4249] or OmpC [locus_1413]

178. L-methionine R-oxide diffusion (extracellular)
   L-methionine-R-sulfoxide [extracellular space] <=> L-methionine-R-sulfoxide [periplasm]
   Genes: PhoE [locus_3116] or OmpF [locus_274] or OmpN [locus_4249] or OmpC [locus_1413]

179. S-methyl-L-methionine transport via diffusion (extracellular to periplasm)
   S-Methyl-L-methionine [extracellular space] <=> S-Methyl-L-methionine [periplasm]
   Genes: PhoE [locus_3116] or OmpF [locus_274] or OmpN [locus_4249] or OmpC [locus_1413]

180. L-methionine transport via diffusion (extracellular to periplasm)
   L-Methionine [extracellular space] <=> L-Methionine [periplasm]
   Genes: PhoE [locus_3116] or OmpF [locus_274] or OmpN [locus_4249] or OmpC [locus_1413]

181. Magnesium (Mg+2) transport via diffusion (extracellular to periplasm)
   Magnesium [extracellular space] <=> Magnesium [periplasm]
   Genes: PhoE [locus_3116] or OmpF [locus_274] or OmpN [locus_4249] or OmpC [locus_1413]

182. Mannitol transport via diffusion (extracellular to periplasm)
   D-Mannitol [extracellular space] <=> D-Mannitol [periplasm]
   Genes: PhoE [locus_3116] or OmpF [locus_274] or OmpN [locus_4249] or OmpC [locus_1413]

183. Manganese (Mn+2) transport via diffusion (extracellular to periplasm)
   Manganese [extracellular space] <=> Manganese [periplasm]
   Genes: PhoE [locus_3116] or OmpF [locus_274] or OmpN [locus_4249] or OmpC [locus_1413]

184. Molybdate transport via diffusion (extracellular to periplasm)
   Molybdate [extracellular space] <=> Molybdate [periplasm]
   Genes: PhoE [locus_3116] or OmpF [locus_274] or OmpN [locus_4249] or OmpC [locus_1413]

185. Nicotinic acid transport via diffusion (extracellular to periplasm)
   Nicotinate [extracellular space] <=> Nicotinate [periplasm]
   Genes: PhoE [locus_3116] or OmpF [locus_274] or OmpN [locus_4249] or OmpC [locus_1413]

186. Methanesulfonate transport via diffusion (extracellular to periplasm)
   Methanesulfonate [extracellular space] <=> Methanesulfonate [periplasm]
   Genes: PhoE [locus_3116] or OmpF [locus_274] or OmpN [locus_4249] or OmpC [locus_1413]

187. Nitrious oxide transport via diffusion (extracellular to periplasm)
   Nitrous oxide [extracellular space] <=> Nitrous oxide [periplasm]
   Genes: PhoE [locus_3116] or OmpF [locus_274] or OmpN [locus_4249] or OmpC [locus_1413]

188. Guanosine transport via diffusion (extracellular to periplasm)
   Guanosine [extracellular space] <=> Guanosine [periplasm]
   Genes: PhoE [locus_3116] or OmpF [locus_274] or OmpN [locus_4249] or OmpC [locus_1413]

189. Sodium transport via diffusion (extracellular to periplasm)
   Sodium [extracellular space] <=> Sodium [periplasm]
   Genes: PhoE [locus_3116] or OmpF [locus_274] or OmpN [locus_4249] or OmpC [locus_1413]

190. Nitrate transport via diffusion (extracellular to periplasm)
   Nitrate [extracellular space] <=> Nitrate [periplasm]
   Genes: OmpN [locus_4249] or PhoE [locus_3116] or OmpF [locus_274] or OmpC [locus_1413]

191. Nitric oxide transport via diffusion (extracellular to periplasm)
   Nitric oxide [extracellular space] <=> Nitric oxide [periplasm]
   Genes: PhoE [locus_3116] or OmpF [locus_274] or OmpN [locus_4249] or OmpC [locus_1413]

192. Ammonia transport via diffusion (extracellular to periplasm)
   Ammonium [extracellular space] <=> Ammonium [periplasm]
   Genes: PhoE [locus_3116] or OmpF [locus_274] or OmpN [locus_4249] or OmpC [locus_1413]

193. Glutathione (ox) transport via diffusion (extracellular to periplasm)
   Oxidized glutathione [extracellular space] <=> Oxidized glutathione [periplasm]
   Genes: PhoE [locus_3116] or OmpF [locus_274] or OmpN [locus_4249] or OmpC [locus_1413]

194. Nickel transport via diffusion (extracellular to periplasm)
   Nickel [extracellular space] <=> Nickel [periplasm]
   Genes: PhoE [locus_3116] or OmpF [locus_274] or OmpN [locus_4249] or OmpC [locus_1413]

195. NMN transport via diffusion (extracellular to periplasm)
   NMN [extracellular space] <=> NMN [periplasm]
   Genes: PhoE [locus_3116] or OmpF [locus_274] or OmpN [locus_4249] or OmpC [locus_1413]

196. Nitrite transport via diffusion (extracellular to periplasm)
   Nitrite [extracellular space] <=> Nitrite [periplasm]
   Genes: PhoE [locus_3116] or OmpF [locus_274] or OmpN [locus_4249] or OmpC [locus_1413]

197. Octanoate transport via diffusion (extracellular to periplasm)
   Octanoate (n-C8:0) [extracellular space] <=> Octanoate (n-C8:0) [periplasm]
   Genes: PhoE [locus_3116] or OmpF [locus_274] or OmpN [locus_4249] or OmpC [locus_1413]

198. Glutathione transport via diffusion (extracellular to periplasm)
   Reduced glutathione [extracellular space] <=> Reduced glutathione [periplasm]
   Genes: PhoE [locus_3116] or OmpF [locus_274] or OmpN [locus_4249] or OmpC [locus_1413]

199. Ornithine transport via diffusion (extracellular to periplasm)
   Ornithine [extracellular space] <=> Ornithine [periplasm]
   Genes: PhoE [locus_3116] or OmpF [locus_274] or OmpN [locus_4249] or OmpC [locus_1413]

200. Superoxide anion transport via diffusion (extracellular to periplasm)
   Superoxide anion [extracellular space] <=> Superoxide anion [periplasm]
   Genes: OmpN [locus_4249] or OmpC [locus_1413] or PhoE [locus_3116] or OmpF [locus_274]

201. Oxygen transport via diffusion (extracellular to periplasm)
   O2 [extracellular space] <=> O2 [periplasm]
   Genes: PhoE [locus_3116] or OmpF [locus_274] or OmpN [locus_4249] or OmpC [locus_1413]

202. Orotate transport via diffusion (extracellular to periplasm)
   Orotate [extracellular space] <=> Orotate [periplasm]
   Genes: OmpC [locus_1413] or OmpN [locus_4249] or OmpF [locus_274] or PhoE [locus_3116]

203. GTP transport via diffusion (extracellular to periplasm)
   GTP [extracellular space] <=> GTP [periplasm]
   Genes: PhoE [locus_3116] or OmpF [locus_274] or OmpN [locus_4249] or OmpC [locus_1413]

204. Phenethylamine transport via diffusion (extracellular to periplasm)
   Phenethylamine [extracellular space] <=> Phenethylamine [periplasm]
   Genes: PhoE [locus_3116] or OmpF [locus_274] or OmpN [locus_4249] or OmpC [locus_1413]

205. Phenethylacetaldehyde transport via diffusion (extracellular to periplasm)
   Phenylacetaldehyde [extracellular space] <=> Phenylacetaldehyde [periplasm]
   Genes: PhoE [locus_3116] or OmpF [locus_274] or OmpN [locus_4249] or OmpC [locus_1413]

206. L-Prolinylglycine transport via diffusion (extracellular to periplasm)
   L-Prolinylglycine [extracellular space] <=> L-Prolinylglycine [periplasm]
   Genes: PhoE [locus_3116] or OmpF [locus_274] or OmpN [locus_4249] or OmpC [locus_1413]

207. L-phenylalanine transport via diffusion (extracellular to periplasm)
   L-Phenylalanine [extracellular space] <=> L-Phenylalanine [periplasm]
   Genes: PhoE [locus_3116] or OmpF [locus_274] or OmpN [locus_4249] or OmpC [locus_1413]

208. L-proline transport via diffusion (extracellular to periplasm)
   L-Proline [extracellular space] <=> L-Proline [periplasm]
   Genes: OmpN [locus_4249] or OmpC [locus_1413] or PhoE [locus_3116] or OmpF [locus_274]

209. Phosphate transport via diffusion (extracellular to periplasm)
   Phosphate [extracellular space] <=> Phosphate [periplasm]
   Genes: PhoE [locus_3116] or OmpF [locus_274] or OmpN [locus_4249] or OmpC [locus_1413]

210. Psicoselysine transporter via diffusion (extracellular)
   Psicoselysine [extracellular space] <=> Psicoselysine [periplasm]
   Genes: OmpC [locus_1413] or OmpN [locus_4249] or PhoE [locus_3116] or OmpF [locus_274]

211. Phospho-L-serine transport via diffusion (extracellular to periplasm)
   O-Phospho-L-serine [extracellular space] <=> O-Phospho-L-serine [periplasm]
   Genes: PhoE [locus_3116] or OmpF [locus_274] or OmpN [locus_4249] or OmpC [locus_1413]

212. Pyruvate transport via diffusion (extracellular to periplasm)
   Pyruvate [extracellular space] <=> Pyruvate [periplasm]
   Genes: PhoE [locus_3116] or OmpF [locus_274] or OmpN [locus_4249] or OmpC [locus_1413]

213. Quinate transport via diffusion (extracellular to periplasm)
   Quinate [extracellular space] <=> Quinate [periplasm]
   Genes: OmpC [locus_1413] or OmpN [locus_4249] or PhoE [locus_3116] or OmpF [locus_274]

214. Ribose 5-phosphate transport via diffusion (extracellular to periplasm)
   Alpha-D-Ribose 5-phosphate [extracellular space] <=> Alpha-D-Ribose 5-phosphate [periplasm]
   Genes: PhoE [locus_3116] or OmpF [locus_274] or OmpN [locus_4249] or OmpC [locus_1413]

215. Putrescine transport via diffusion (extracellular to periplasm)
   Putrescine [extracellular space] <=> Putrescine [periplasm]
   Genes: PhoE [locus_3116] or OmpF [locus_274] or OmpN [locus_4249] or OmpC [locus_1413]

216. Ribose transport via diffusion (extracellular to periplasm)
   D-Ribose [extracellular space] <=> D-Ribose [periplasm]
   Genes: PhoE [locus_3116] or OmpF [locus_274] or OmpN [locus_4249] or OmpC [locus_1413]

217. L-rhamnose transport via diffusion (extracellular to periplasm)
   L-Rhamnose [extracellular space] <=> L-Rhamnose [periplasm]
   Genes: OmpC [locus_1413] or PhoE [locus_3116] or OmpF [locus_274] or OmpN [locus_4249]

218. Pyridoxamine transport via diffusion (extracellular)
   Pyridoxamine [extracellular space] <=> Pyridoxamine [periplasm]
   Genes: OmpC [locus_1413] or OmpF [locus_274] or OmpN [locus_4249] or PhoE [locus_3116]

219. Pyridoxine transport via diffusion (extracellular)
   Pyridoxine [extracellular space] <=> Pyridoxine [periplasm]
   Genes: OmpC [locus_1413] or OmpF [locus_274] or OmpN [locus_4249] or PhoE [locus_3116]

220. Pyridoxal transport via diffusion (extracellular)
   Pyridoxal [extracellular space] <=> Pyridoxal [periplasm]
   Genes: OmpC [locus_1413] or OmpF [locus_274] or OmpN [locus_4249] or PhoE [locus_3116]

221. Spermidine transport via diffusion (extracellular to periplasm)
   Spermidine [extracellular space] <=> Spermidine [periplasm]
   Genes: PhoE [locus_3116] or OmpF [locus_274] or OmpN [locus_4249] or OmpC [locus_1413]

222. D-sorbitol transport via diffusion (extracellular to periplasm)
   D-Sorbitol [extracellular space] <=> D-Sorbitol [periplasm]
   Genes: PhoE [locus_3116] or OmpF [locus_274] or OmpN [locus_4249] or OmpC [locus_1413]

223. Succinate transport via diffusion (extracellular to periplasm)
   Succinate [extracellular space] <=> Succinate [periplasm]
   Genes: PhoE [locus_3116] or OmpF [locus_274] or OmpN [locus_4249] or OmpC [locus_1413]

224. Sucrose transport transport via diffusion (extracellular to periplasm)
   Sucrose [extracellular space] <=> Sucrose [periplasm]
   Genes: PhoE [locus_3116] or OmpF [locus_274] or OmpN [locus_4249] or OmpC [locus_1413]

225. Selenate transport via diffusion (extracellular to periplasm)
   Selenate [extracellular space] <=> Selenate [periplasm]
   Genes: OmpN [locus_4249] or OmpF [locus_274] or OmpC [locus_1413] or PhoE [locus_3116]

226. Sulfoaceate transport via diffusion (extracellular to periplasm)
   Sulfoacetate [extracellular space] <=> Sulfoacetate [periplasm]
   Genes: OmpN [locus_4249] or OmpC [locus_1413] or PhoE [locus_3116] or OmpF [locus_274]

227. D-tartrate transport via diffusion (extracellular to periplasm)
   D-tartrate [extracellular space] <=> D-tartrate [periplasm]
   Genes: OmpN [locus_4249] or OmpC [locus_1413] or PhoE [locus_3116] or OmpF [locus_274]

228. Tartrate transport via diffusion (extracellular to periplasm)
   L-tartrate [extracellular space] <=> L-tartrate [periplasm]
   Genes: PhoE [locus_3116] or OmpF [locus_274] or OmpN [locus_4249] or OmpC [locus_1413]

229. L-serine transport via diffusion (extracellular to periplasm)
   L-Serine [extracellular space] <=> L-Serine [periplasm]
   Genes: PhoE [locus_3116] or OmpF [locus_274] or OmpN [locus_4249] or OmpC [locus_1413]

230. Taurine transport via diffusion (extracellular to periplasm)
   Taurine [extracellular space] <=> Taurine [periplasm]
   Genes: PhoE [locus_3116] or OmpF [locus_274] or OmpN [locus_4249] or OmpC [locus_1413]

231. Thiocyanate transport via diffusion (extracellular to periplasm)
   Thiocyanate [extracellular space] <=> Thiocyanate [periplasm]
   Genes: PhoE [locus_3116] or OmpF [locus_274] or OmpN [locus_4249] or OmpC [locus_1413]

232. Shikimate transport via diffusion (extracellular to periplasm)
   Shikimate [extracellular space] <=> Shikimate [periplasm]
   Genes: PhoE [locus_3116] or OmpF [locus_274] or OmpN [locus_4249] or OmpC [locus_1413]

233. Selenite transport via diffusion (extracellular to periplasm)
   Selenite [extracellular space] <=> Selenite [periplasm]
   Genes: OmpN [locus_4249] or OmpF [locus_274] or OmpC [locus_1413] or PhoE [locus_3116]

234. SO2 transport via diffusion (extracellular to periplasm)
   Sulfur dioxide [extracellular space] <=> Sulfur dioxide [periplasm]
   Genes: PhoE [locus_3116] or OmpF [locus_274] or OmpN [locus_4249] or OmpC [locus_1413]

235. Sulfite transport via diffusion (extracellular to periplasm)
   Sulfite [extracellular space] <=> Sulfite [periplasm]
   Genes: PhoE [locus_3116] or OmpF [locus_274] or OmpN [locus_4249] or OmpC [locus_1413]

236. Sulfate transport via diffusion (extracellular to periplasm)
   Sulfate [extracellular space] <=> Sulfate [periplasm]
   Genes: PhoE [locus_3116] or OmpF [locus_274] or OmpN [locus_4249] or OmpC [locus_1413]

237. Thymidine transport via diffusion (extracellular to periplasm)
   Thymidine [extracellular space] <=> Thymidine [periplasm]
   Genes: PhoE [locus_3116] or OmpF [locus_274] or OmpN [locus_4249] or OmpC [locus_1413]

238. Thiamine transport via diffusion (extracellular to periplasm)
   Thiamin [extracellular space] <=> Thiamin [periplasm]
   Genes: PhoE [locus_3116] or OmpF [locus_274] or OmpN [locus_4249] or OmpC [locus_1413]

239. Phospho-L-threonine transport via diffusion (extracellular to periplasm)
   L-Threonine O-3-phosphate [extracellular space] <=> L-Threonine O-3-phosphate [periplasm]
   Genes: PhoE [locus_3116] or OmpF [locus_274] or OmpN [locus_4249] or OmpC [locus_1413]

240. L-tyrosine transport via diffusion (extracellular to periplasm)
   L-Tyrosine [extracellular space] <=> L-Tyrosine [periplasm]
   Genes: PhoE [locus_3116] or OmpF [locus_274] or OmpN [locus_4249] or OmpC [locus_1413]

241. L-threonine transport via diffusion (extracellular to periplasm)
   L-Threonine [extracellular space] <=> L-Threonine [periplasm]
   Genes: PhoE [locus_3116] or OmpF [locus_274] or OmpN [locus_4249] or OmpC [locus_1413]

242. Thymine transport via diffusion (extracellular to periplasm)
   Thymine [extracellular space] <=> Thymine [periplasm]
   Genes: OmpF [locus_274] or OmpN [locus_4249] or OmpC [locus_1413] or PhoE [locus_3116]

243. UDP-N-acetyl-D-glucosamine transport via diffusion (extracellular to periplasm)
   UDP-N-acetyl-D-glucosamine [extracellular space] <=> UDP-N-acetyl-D-glucosamine [periplasm]
   Genes: PhoE [locus_3116] or OmpF [locus_274] or OmpN [locus_4249] or OmpC [locus_1413]

244. Trimethylamine N-oxide transport via diffusion (extracellular to periplasm)
   Trimethylamine N-oxide [extracellular space] <=> Trimethylamine N-oxide [periplasm]
   Genes: PhoE [locus_3116] or OmpF [locus_274] or OmpN [locus_4249] or OmpC [locus_1413]

245. Trimethylamine transport via diffusion (extracellular to periplasm)
   Trimethylamine [extracellular space] <=> Trimethylamine [periplasm]
   Genes: PhoE [locus_3116] or OmpF [locus_274] or OmpN [locus_4249] or OmpC [locus_1413]

246. UDP-N-acetyl-D-galactosamine transport via diffusion (extracellular to periplasm)
   UDP-N-acetyl-D-galactosamine [extracellular space] <=> UDP-N-acetyl-D-galactosamine [periplasm]
   Genes: PhoE [locus_3116] or OmpF [locus_274] or OmpN [locus_4249] or OmpC [locus_1413]

247. UDPgalactose transport via diffusion (extracellular to periplasm)
   UDPgalactose [extracellular space] <=> UDPgalactose [periplasm]
   Genes: PhoE [locus_3116] or OmpF [locus_274] or OmpN [locus_4249] or OmpC [locus_1413]

248. UDP-D-glucuronate transport via diffusion (extracellular to periplasm)
   UDP-D-glucuronate [extracellular space] <=> UDP-D-glucuronate [periplasm]
   Genes: PhoE [locus_3116] or OmpF [locus_274] or OmpN [locus_4249] or OmpC [locus_1413]

249. UDPglucose transport via diffusion (extracellular to periplasm)
   UDPglucose [extracellular space] <=> UDPglucose [periplasm]
   Genes: PhoE [locus_3116] or OmpF [locus_274] or OmpN [locus_4249] or OmpC [locus_1413]

250. Trehalose transport via diffusion (extracellular to periplasm)
   Trehalose [extracellular space] <=> Trehalose [periplasm]
   Genes: PhoE [locus_3116] or OmpF [locus_274] or OmpN [locus_4249] or OmpC [locus_1413]

251. L-tryptophan transport via diffusion (extracellular to periplasm)
   L-Tryptophan [extracellular space] <=> L-Tryptophan [periplasm]
   Genes: PhoE [locus_3116] or OmpF [locus_274] or OmpN [locus_4249] or OmpC [locus_1413]

252. Thiosulfate transport via diffusion (extracellular to periplasm)
   Thiosulfate [extracellular space] <=> Thiosulfate [periplasm]
   Genes: PhoE [locus_3116] or OmpF [locus_274] or OmpN [locus_4249] or OmpC [locus_1413]

253. Tetracycline transport via diffusion (extracellular to periplasm)
   Tetracycline [extracellular space] <=> Tetracycline [periplasm]
   Genes: OmpN [locus_4249] or OmpC [locus_1413] or OmpF [locus_274] or PhoE [locus_3116]

254. UMP transport via diffusion (extracellular to periplasm)
   UMP [extracellular space] <=> UMP [periplasm]
   Genes: OmpF [locus_274] or OmpN [locus_4249] or OmpC [locus_1413] or PhoE [locus_3116]

255. Tungstate transport via diffusion (extracellular to periplasm)
   Tungstate [extracellular space] <=> Tungstate [periplasm]
   Genes: OmpC [locus_1413] or OmpN [locus_4249] or PhoE [locus_3116] or OmpF [locus_274]

256. Tyramine transport via diffusion (extracellular to periplasm)
   Tyramine [extracellular space] <=> Tyramine [periplasm]
   Genes: PhoE [locus_3116] or OmpF [locus_274] or OmpN [locus_4249] or OmpC [locus_1413]

257. Uracil transport via diffusion (extracellular to periplasm)
   Uracil [extracellular space] <=> Uracil [periplasm]
   Genes: PhoE [locus_3116] or OmpF [locus_274] or OmpN [locus_4249] or OmpC [locus_1413]

258. Urea transport via diffusion (extracellular to periplasm)
   Urea [extracellular space] <=> Urea [periplasm]
   Genes: PhoE [locus_3116] or OmpF [locus_274] or OmpN [locus_4249] or OmpC [locus_1413]

259. Phopho-L-tyrosine transport via diffusion (extracellular to periplasm)
   Phosphotyrosine [extracellular space] <=> Phosphotyrosine [periplasm]
   Genes: OmpC [locus_1413] or PhoE [locus_3116] or OmpF [locus_274] or OmpN [locus_4249]

260. L-valine transport via diffusion (extracellular to periplasm)
   L-Valine [extracellular space] <=> L-Valine [periplasm]
   Genes: PhoE [locus_3116] or OmpF [locus_274] or OmpN [locus_4249] or OmpC [locus_1413]

261. Xanthine transport via diffusion (extracellular to periplasm)
   Xanthine [extracellular space] <=> Xanthine [periplasm]
   Genes: PhoE [locus_3116] or OmpF [locus_274] or OmpN [locus_4249] or OmpC [locus_1413]

262. XMP transport via diffusion (extracellular to periplasm)
   Xanthosine 5'-phosphate [extracellular space] <=> Xanthosine 5'-phosphate [periplasm]
   Genes: PhoE [locus_3116] or OmpF [locus_274] or OmpN [locus_4249] or OmpC [locus_1413]

263. Xanthosine transport via diffusion (extracellular to periplasm)
   Xanthosine [extracellular space] <=> Xanthosine [periplasm]
   Genes: PhoE [locus_3116] or OmpF [locus_274] or OmpN [locus_4249] or OmpC [locus_1413]

264. L-xylulose transport via diffusion (extracellular to periplasm)
   L-Xylulose [extracellular space] <=> L-Xylulose [periplasm]
   Genes: PhoE [locus_3116] or OmpF [locus_274] or OmpN [locus_4249] or OmpC [locus_1413]

265. D-xylose transport via diffusion (extracellular to periplasm)
   D-Xylose [extracellular space] <=> D-Xylose [periplasm]
   Genes: PhoE [locus_3116] or OmpF [locus_274] or OmpN [locus_4249] or OmpC [locus_1413]

266. Zinc (Zn+2) transport via diffusion (extracellular to periplasm)
   Zinc [extracellular space] <=> Zinc [periplasm]
   Genes: PhoE [locus_3116] or OmpF [locus_274] or OmpN [locus_4249] or OmpC [locus_1413]

267. Pantothenate transport via diffusion (extracellular to periplasm)
   (R)-Pantothenate [extracellular space] <=> (R)-Pantothenate [periplasm]
   Genes: PhoE [locus_3116] or OmpF [locus_274] or OmpN [locus_4249] or OmpC [locus_1413]

268. Cellobiose transport transport via diffusion extracellular to periplasm
   Cellobiose [extracellular space] <=> Cellobiose [periplasm]
   Genes: PhoE [locus_3116] or OmpF [locus_274] or OmpN [locus_4249] or OmpC [locus_1413]

269. Salicin transport transport via diffusion extracellular to periplasm
   Salicin [extracellular space] <=> Salicin [periplasm]
   Genes: PhoE [locus_3116] or OmpF [locus_274] or OmpN [locus_4249] or OmpC [locus_1413]

270. Raffinose transport transport via diffusion extracellular to periplasm
   Raffinose [extracellular space] <=> Raffinose [periplasm]
   Genes: PhoE [locus_3116] or OmpF [locus_274] or OmpN [locus_4249] or OmpC [locus_1413]

271. D Galactosamine transport transport via diffusion extracellular to periplasm
   D Galactosamine [extracellular space] <=> D Galactosamine [periplasm]
   Genes: PhoE [locus_3116] or OmpF [locus_274] or OmpN [locus_4249] or OmpC [locus_1413]

272. 3 hydroxyphenylacetic acid transport via diffusion extracellular to periplasm
   3 Hydroxyphenylacetic acid [extracellular space] <=> 3 Hydroxyphenylacetic acid [periplasm]
   Genes: PhoE [locus_3116] or OmpF [locus_274] or OmpN [locus_4249] or OmpC [locus_1413]

273. Propanal transport via diffusion (extracellular to periplasm)
   Propanal [extracellular space] <=> Propanal [periplasm]
   Genes: PhoE [locus_3116] or OmpF [locus_274] or OmpN [locus_4249] or OmpC [locus_1413]

274. 4 hydroxyphenylacetate transport via diffusion extracellular to periplasm
   4 Hydroxyphenylacetic acid [extracellular space] <=> 4 Hydroxyphenylacetic acid [periplasm]
   Genes: PhoE [locus_3116] or OmpF [locus_274] or OmpN [locus_4249] or OmpC [locus_1413]

275. Propionate transport via diffusion
   Propionate (n-C3:0) [extracellular space] <=> Propionate (n-C3:0) [periplasm]
   Genes: OmpN [locus_4249] or OmpF [locus_274] or OmpC [locus_1413] or PhoE [locus_3116]

276. 3-phenylpropionate transport via diffusion (extracellular to periplasm)
   Phenylpropanoate [extracellular space] <=> Phenylpropanoate [periplasm]
   Genes: PhoE [locus_3116] or OmpF [locus_274] or OmpN [locus_4249] or OmpC [locus_1413]

277. Phosphonate transport via diffusion (extracellular to periplasm)
   Phosphonate [extracellular space] <=> Phosphonate [periplasm]
   Genes: PhoE [locus_3116] or OmpF [locus_274] or OmpN [locus_4249] or OmpC [locus_1413]

278. D-arabinose transport via diffusion (extracellular to periplasm)
   D Arabinose [extracellular space] <=> D Arabinose [periplasm]
   Genes: PhoE [locus_3116] or OmpF [locus_274] or OmpN [locus_4249] or OmpC [locus_1413]